Alpha-ribazole biosynthesis in Salmonella gallinarum (strain 287/91 / NCTC 13346)

Class: Nucleoside biosynthesis

Sub-pathway: alpha-ribazole from 5,6-dimethylbenzimidazole
Step 1 of 2: Nicotinate-nucleotide--dimethylbenzimidazole phosphoribosyltransferase, gene cobT (SG2040), UniProt B5RBK6, EC 2.4.2.21
  5,6-dimethylbenzimidazole + nicotinate beta-D-ribonucleotide = alpha-ribazole 5'-phosphate + nicotinate + H(+) [RHEA:11196]
  Evidence for the pathway: by sequence model
